Operon: Glycine Cleavage System Inactivation III (SMP0002220, PW002288)

Organism: Escherichia coli
Category: Protein

Summary
The glycine cleavage system is a polycistronic operon consisting of gcvT, gcvH, and gcvP. This operon irs regulated positively by CRP-cAMP DNA-binding transcriptional dual regulator binding to -145.5 or -313.15, Lrp (Lrp transcriptional dual regulator) binding to -161 or GcvA (GcvA DNA-binding transcriptional dual regulator) binding to -226 or -258 It regulates negatively through GcvA (GcvA DNA-binding transcriptional dual regulator) binding to -44, -66, -226 or -258, or PurR-Hypoxanthine DNA-binding transcriptional repressor binding to 7.5

Reactions and transport
1. PurR (purR) + Hypoxanthine => PurR-Hypoxanthine DNA-binding transcriptional repressor (purR)

Proteins
purR transcriptional repressor (purR, P0ACP7)

Metabolites
Hypoxanthine